Reaction: H(+) [side 1] + ADP [side 1] + pregnenolone [side 2] + phosphate [side 1] = ATP [side 1] + pregnenolone [side 1] + H2O [side 1]
Mass and charge balanced. Transport between compartments.
Compounds:
- H(+) (MNXM1; mnx:PROTON), H, charge 1, SMILES [H+]
- ADP (MNXM40333; chebi:456216), C10H12N5O10P2, charge -3, SMILES NC1=NC=NC2=C1N=CN2[C@@H]1O[C@H](COP(=O)([O-])OP(=O)([O-])[O-])[C@@H](O)[C@H]1O
- pregnenolone (MNXM735193; chebi:16581), C21H32O2, charge 0, SMILES CC(=O)[C@H]1CC[C@H]2[C@@H]3CC=C4C[C@@H](O)CC[C@]4(C)[C@H]3CC[C@]12C
- phosphate (MNXM9; chebi:43474), HO4P, charge -2, SMILES [H]OP(=O)([O-])[O-]
- ATP (MNXM3; chebi:30616), C10H12N5O13P3, charge -4, SMILES NC1=NC=NC2=C1N=CN2[C@@H]1O[C@H](COP(=O)([O-])OP(=O)([O-])OP(=O)([O-])[O-])[C@@H](O)[C@H]1O
- H2O (WATER; mnx:WATER), H2O, charge 0, SMILES [H]O[H]

The same reaction in each source database:
- BiGG: ADP C10H12N5O10P2 [cytosol] + H+ [cytosol] + Phosphate [cytosol] + Prgnlone c [extracellular] = ATP C10H12N5O13P3 [cytosol] + H2O H2O [cytosol] + Prgnlone c [cytosol]
- VMH: Water [cytosol] + ATP [cytosol] + pregnenolone [cytosol] => h [cytosol] + ADP [cytosol] + hydrogenphosphate [cytosol] + pregnenolone [extracellular]

Names: Transport of Pregnenolone, Extracellular

Source identifiers: BiGG PRGNLONEte, VMH PRGNLONEte
MetaNetX MNXR162324
